Aberrant Wnt/Beta-catenin, STAT3, and Hippo/YAP signaling pathways activation in H
Helicobacter pylori and gastric cancer: mechanisms and new perspectives. Yantao Duan, et al. J Hematol Oncol. 2025;18(NA). PMC11756206, F3

Aberrant Wnt/β-catenin, STAT3, and Hippo/YAP signaling pathways activation in H. pylori-induced gastric cancer. H. pylori infection and inflammatory cytokines can activate the Wnt/β-catenin, STAT3, and Hippo/YAP signaling pathways, leading to the onset of gastric tumorigenesis. H. pylori infection activates EGFR, leading to FAK/SRC/YAP activation. H. pylori infection can also disturb the tight junction and activate SHP2, leading to Wnt/β-catenin and Hippo/YAP signals activitation. Inflammatory cytokines such as IL-6 and TNF could directly activate STAT3/YAP signaling pathway

Automatic matches of the figure's words to Homo sapiens gene names (unchecked): TNF, EGFR, IL2, RHO, STAT3, MST1, SAV1, SRC, LATS1, CTNNB1
